Inhibitors developed against EZH2
EZH2 in Bladder Cancer, a Promising Therapeutic Target. Mónica Martínez-Fernández, et al. Int J Mol Sci. 2015 Nov;16(11):27107-27132. PMC4661858, F3

Inhibitors developed against EZH2. The five types of inhibitors are indicated: “S-adenosyl-l-homocysteine hydrolase inhibitors”, “S-adenosyl-l-methionine competitive inhibitors”, “S-adenosyl-l-homocysteine-EZH2 peptides as disruptors of the contact between EZH2 and EED”, “Degradation by ubiquitin proteasome pathway”, and “Downregulation mediated by the increased expression of miRNAs target of EZH2”. EZH2: Enhancer of zeste homolog 2. SUZ12: Zinc finger protein suppressor of zeste 12. EED:WD40 Repeat protein embryonic ectoderm development. SET: Su(var)3-9E Enhancer of zeste and Trithorax RbAp48: Retinoblastoma-binding protein p48. AEBP2: Adipocyte Enhancer-Binding Protein 2. DZNep: 3-dezaneplanocin-A Me: methylation. Ub: ubiquitination Mir101: miRNA-101. Arrow blue: activation of different pathways Arrow red: inhibition of different molecules. Light blue cylinders are histones, and with red ribbons are DNA.

Text mining of the figure suggests these Homo sapiens genes: EZH2, AEBP2, EED, SET
